Organism: Finegoldia magna (strain ATCC 29328 / DSM 20472 / WAL 2508) (Peptostreptococcus magnus)

Regulator: Arginine repressor, gene argR (FMG_0838), UniProt B0S1L6
  Location: Cytoplasm
  Function: Regulates arginine biosynthesis genes.

Pathway: L-arginine biosynthesis (amino-acid biosynthesis) in Finegoldia magna (strain ATCC 29328 / DSM 20472 / WAL 2508) (Peptostreptococcus magnus).
